Amacr, alpha-methylacyl-CoA racemase (Mus musculus)

Lipid-related gene in the LIPID MAPS Proteome Database (LMP002059). Gene ID 17117. UniProt O09174.

Synonyms: Macr1
Alternate names: alpha-methylacyl-CoA racemase; 2-methylacyl-CoA racemase; 2-arylpropionyl-CoA epimerase; alpha-methylacyl-Coenzyme A racemase
Map Location: 15 15 B1
EC Number: 5.1.99.4
Catalytic Activity: (2S)-2-methylacyl-CoA = (2R)-2-methylacyl-CoA.
Function: Racemization of 2-methyl-branched fatty acid CoA esters. Responsible for the conversion of pristanoyl-CoA and C27-bile acyl-CoAs to their (S)-stereoisomers.
Pathway: Lipid metabolism; bile acid biosynthesis.
Pathway: Lipid metabolism; fatty acid metabolism.
Similarity: Belongs to the CaiB/BaiF CoA-transferase family. {ECO:0000305}.
Subcellular Location: Peroxisome {ECO:0000269 PubMed:10770938}. Mitochondrion {ECO:0000269 PubMed:10770938}.
KEGG pathways: Peroxisome; Primary bile acid biosynthesis
Reactome pathways: Synthesis of bile acids and bile salts via 24-hydroxycholesterol; Synthesis of bile acids and bile salts via 7alpha-hydroxycholesterol
GO function: alpha-methylacyl-CoA racemase activity (TAS)
GO process: bile acid biosynthetic process (IEA); fatty acid metabolic process (IEA); isoprenoid catabolic process (TAS)
GO component: mitochondrion (IDA); peroxisome (IEA)
Domains: CoA-transferase family III; CoA-transferase family III domain